Signal recognition particle
Organism: Drosophila melanogaster
Complex Portal accession: CPX-2657

A conserved ribonucleoprotein particle, which includes in its structure a small cytoplasmic RNA (scRNA). In co-translational targeting of membrane and secretory proteins, SRP recognizes signal sequences as soon as they emerge from the ribosomal polypeptide exit tunnel and binds to the ribosome-nascent chain complex (RNC), leading to retardation of peptide elongation. The SRP-RNC complex is targeted to the endoplasmic reticulum (ER) membrane by interaction with the SRP receptor (SR). SRP54 recognizes the signal sequence and interacts with the SRP receptor in a GTP-dependent manner. After docking to the membrane, the RNC is transferred to the protein-conducting channel, the translocon, and protein synthesis continues. The SRP-SR complex dissociates from the ribosome and, as a result of GTP hydrolysis, SRP and SR dissociate from each other. The complex may also protect the mRNA transcripts of SRP-dependent proteins from degradation

Gene Ontology: GTPase activity (GO:0003924); signal recognition particle, endoplasmic reticulum targeting (GO:0005786); SRP-dependent cotranslational protein targeting to membrane, signal sequence recognition (GO:0006617)

Components:
Srp19 (Signal recognition particle 19 kDa protein, UniProt P49963)
Srp54k (UniProt Q9V3D9)
Srp72 (UniProt Q9VDK7)
Srp14 (UniProt Q9VDL0)
Srp9 (Signal recognition particle 9 kDa protein, UniProt Q9VSC1)
Srp68 (Signal recognition particle subunit SRP68, UniProt Q9VSS2)
RNA URS00005977F9_7227

EC: 3.6.5
Rhea reactions: RHEA:19669
Evidence: biological system reconstruction evidence based on inference from background scientific knowledge used in manual assertion (ECO:0005547)
References: PMID 15901661